A mathematical model (Homo sapiens)

Compartments: cell (size 1)

Species
- miR: initial 1000
- miR_gene: initial 2
- miR_gene_TF1: initial 0
- miR_gene_TF2: initial 0
- Signal: initial 0
- TF1: initial 0
- TF1_mRNA: initial 0
- TF2: initial 1000
- Sink: initial 0; fixed

Reactions
1. miR_gene_TF1_binding: miR_gene + TF1 => miR_gene_TF1
   rate = cell * Function_for_miR_gene_TF1_binding(TF1, cell, kbinTF1miRgene, miR_gene)
2. miR_gene_TF1_release: miR_gene_TF1 => miR_gene + TF1
   rate = cell * Function_for_miR_gene_TF1_release(cell, krelTF1miRgene, miR_gene_TF1)
3. miR_gene_TF2_binding: miR_gene + TF2 => miR_gene_TF2
   rate = cell * Function_for_miR_gene_TF2_binding(TF2, cell, kbinTF2miRgene, miR_gene)
4. miR_gene_TF2_release: miR_gene_TF2 => miR_gene + TF2
   rate = cell * Function_for_miR_gene_TF2_release(cell, krelTF2miRgene, miR_gene_TF2)
5. miR_synthesis: miR_gene_TF2 => miR_gene_TF2 + miR
   rate = cell * Function_for_miR_synthesis_2(cell, ksynMiR, miR_gene_TF2)
6. miR_degradation: miR => Sink
   rate = cell * Function_for_miR_degradation(cell, kdegMiR, miR)
7. TF1_transcription: Signal => Signal + TF1_mRNA
   rate = cell * Function_for_TF1_transcription(Signal, cell, ksynTF1mRNA)
8. TF1_mRNA_degradation: TF1_mRNA => Sink
   rate = cell * Function_for_TF1_mRNA_degradation(TF1_mRNA, cell, kdegTF1mRNA)
9. TF1_mRNA_degradation_via_miR: TF1_mRNA + miR => miR
   rate = cell * Function_for_TF1_mRNA_degradation_via_miR(TF1_mRNA, cell, kdegTF1mRNAbyMiR, miR)
10. TF1_translation: TF1_mRNA => TF1_mRNA + TF1
   rate = cell * Function_for_TF1_translation(TF1_mRNA, cell, ksynTF1)
11. TF1_degradation: TF1 => Sink
   rate = cell * Function_for_TF1_degradation(TF1, cell, kdegTF1)

Functions
- Function_for_miR_degradation(cell, kdegMiR, miR) = kdegMiR * miR * cell / cell
- Function_for_miR_gene_TF2_release(cell, krelTF2miRgene, miR_gene_TF2) = krelTF2miRgene * miR_gene_TF2 * cell / cell
- Function_for_miR_gene_TF2_binding(TF2, cell, kbinTF2miRgene, miR_gene) = kbinTF2miRgene * miR_gene * cell * TF2 * cell / cell
- Function_for_miR_gene_TF1_release(cell, krelTF1miRgene, miR_gene_TF1) = krelTF1miRgene * miR_gene_TF1 * cell / cell
- Function_for_miR_gene_TF1_binding(TF1, cell, kbinTF1miRgene, miR_gene) = kbinTF1miRgene * miR_gene * cell * TF1 * cell / cell
- Function_for_TF1_transcription(Signal, cell, ksynTF1mRNA) = ksynTF1mRNA * Signal * cell / cell
- Function_for_TF1_mRNA_degradation(TF1_mRNA, cell, kdegTF1mRNA) = kdegTF1mRNA * TF1_mRNA * cell / cell
- Function_for_TF1_mRNA_degradation_via_miR(TF1_mRNA, cell, kdegTF1mRNAbyMiR, miR) = kdegTF1mRNAbyMiR * TF1_mRNA * cell * miR * cell / cell
- Function_for_TF1_translation(TF1_mRNA, cell, ksynTF1) = ksynTF1 * TF1_mRNA * cell / cell
- Function_for_TF1_degradation(TF1, cell, kdegTF1) = kdegTF1 * TF1 * cell / cell
- Function_for_miR_synthesis_2(cell, ksynMiR, miR_gene_TF2) = ksynMiR * miR_gene_TF2 * cell / cell

Parameters
kbinTF1miRgene = 0.002; kbinTF2miRgene = 0.0001; kdegMiR = 0.0004; kdegTF1 = 1e-05; kdegTF1mRNA = 0.0001; kdegTF1mRNAbyMiR = 1e-06; krelTF1miRgene = 0.001; krelTF2miRgene = 0.001; ksynMiR = 0.2; ksynTF1 = 0.0003; ksynTF1mRNA = 0.01

Events
- ActivateSignal: when time > 3600, set Signal = 100 / cell
- DeactivateSignal: when time > 7200, set Signal = 0 / cell

This is Proctor2017- Role of microRNAs in osteoarthritis (Positive Feedback By Micro RNA) (BioModels BIOMD0000000862).

Organism: Homo sapiens
Publication: PMID 29095952
Annotated as: NCIT:C25966

Proctor2017- Role of microRNAs in osteoarthritis (Positive Feedback By Micro RNA)
This model is described in the article:
Computer simulation models as a tool to investigate the role of microRNAs in osteoarthritis.
Proctor CJ, Smith GR.
PLoS ONE 2017; 12(11): e0187568
Abstract:
The aim of this study was to show how computational models can be used to increase our understanding of the role of microRNAs in osteoarthritis (OA) using miR-140 as an example. Bioinformatics analysis and experimental results from the literature were used to create and calibrate models of gene regulatory networks in OA involving miR-140 along with key regulators such as NF-?B, SMAD3, and RUNX2. The individual models were created with the modelling standard, Systems Biology Markup Language, and integrated to examine the overall effect of miR-140 on cartilage homeostasis. Down-regulation of miR-140 may have either detrimental or protective effects for cartilage, indicating that the role of miR-140 is complex. Studies of individual networks in isolation may therefore lead to different conclusions. This indicated the need to combine the five chosen individual networks involving miR-140 into an integrated model. This model suggests that the overall effect of miR-140 is to change the response to an IL-1 stimulus from a prolonged increase in matrix degrading enzymes to a pulse-like response so that cartilage degradation is temporary. Our current model can easily be modified and extended as more experimental data become available about the role of miR-140 in OA. In addition, networks of other microRNAs that are important in OA could be incorporated. A fully integrated model could not only aid our understanding of the mechanisms of microRNAs in ageing cartilage but could also provide a useful tool to investigate the effect of potential interventions to prevent cartilage loss.